Viral infection of cells initiates the homo-dimerization and subsequent phosphorylation and activation of interferon-induced, double-stranded RNA-activated protein kinase (PKR)
Advances in Oncolytic Virus Therapy for Glioma. Amy Haseley, et al. Recent Pat CNS Drug Discov. ;4(1):1-13. PMC2720101, Fig. 2

Viral infection of cells initiates the homo-dimerization and subsequent phosphorylation and activation of interferon-induced, double-stranded RNA-activated protein kinase (PKR). Activated PKR phosphorylates its natural substrate, the alpha subunit of eukaryotic protein synthesis initiation factor-2 (EIF2-alpha), leading to the inhibition of cellular protein synthesis. HSV-1 encodes for γ34.5, a viral protein that mediated protein phosphatase 1α to dephosphorylate EIF2-alpha, releasing the translational block initiated in normal cells upon infection. In the absence of viral γ34.5 gene the viral replication is blocked by cellular responses in normal cells. Cancer cells with an activated RAS/MEK pathway suppress PKR autophosphorylation, hence allowing γ34.5−/− virus to replicate in them.
